EC 1.14.13.85: glyceollin synthase (BRENDA)
Reaction: 2-(or 4-)dimethylallyl-(6aS,11aS)-3,6a,9-trihydroxypterocarpan + NADPH + H+ + O2 = glyceollin + NADP+ + 2 H2O
Class: Oxidoreductases > Acting on paired donors, with incorporation or reduction of molecular oxygen > With NADH or NADPH as one donor, and incorporation of one atom of oxygen into the other donor
Synonyms: dimethylallyl-3,6a,9-trihydroxypterocarpan cyclase